Glucagon signaling pathway
Signed signalling graph, receptors to effectors. Organism: Homo sapiens.

beta-D-fructofuranose 2,6-bisphosphate activates (+) PFKL
beta-D-fructofuranose 2,6-bisphosphate inhibits (-) FBP1
FBP1 activates (+) Gluconeogenesis
PFKL activates (+) Glycolysis
GCG activates (+) GCGR
GCGR activates (+) GNAS; GNAQ
GNAQ activates (+) PLCB1
PLCB1 (any of PLCB1, PLCB2, PLCB3, PLCB4) activates (+) 1D-myo-inositol 1,4,5-trisphosphate
1D-myo-inositol 1,4,5-trisphosphate activates (+) ITPR1
GNAS activates (+) ADCY2
ADCY2 activates (+) 3',5'-cyclic AMP
PRMT1 activates (+) FOXO1 PPARGC1A
AKT3 (any of AKT3, AKT1, AKT2) activates (+) PDE3B
PDE3B inhibits (-) 3',5'-cyclic AMP
3',5'-cyclic AMP activates (+) PRKACA
PRKACA (any of PRKACA, PRKACB, PRKACG) activates (+) CREB3; PPP4C; PHKA1 CALML6; PFKFB1; PRKAG2; ITPR1
PRKACA (any of PRKACA, PRKACB, PRKACG) inhibits (-) PKM; GYS1; SIK2
SIK2 inhibits (-) CRTC2
GYS1 (any of GYS1, GYS2) activates (+) Glycogen biosynthesis
PKM activates (+) Glycolysis
ITPR1 (any of ITPR1, ITPR2, ITPR3) activates (+) calcium atom
calcium atom activates (+) PPP3CA; CAMK2A
CAMK2A (any of CAMK2A, CAMK2B, CAMK2D, CAMK2G) activates (+) FOXO1
FOXO1 activates (+) FOXO1 PPARGC1A
PPP3CA (any of PPP3CA, PPP3CB, PPP3CC, PPP3R1, PPP3R2) activates (+) CRTC2
PRKAG2 (any of PRKAG2, PRKAG3, PRKAA1, PRKAA2, PRKAB1, PRKAB2, PRKAG1) inhibits (-) ACACA
ACACA (any of ACACA, ACACB) activates (+) Fatty acid metabolism
PHKA1 CALML6 (any of PHKA1, PHKA2, PHKB, PHKG1, PHKG2, CALML6, CALML5, CALM1, CALM2, CALM3, CALML3) activates (+) PYGB
PYGB (any of PYGB, PYGL, PYGM) activates (+) Glycogen metabolism
PPP4C (any of PPP4C, PPP4R3A, PPP4R3B) inhibits (-) CRTC2
CRTC2 activates (+) CREB3 CRTC2 CREBBP
CREB3 (any of CREB3, CREB1, ATF2, CREB3L4, ATF4, CREB3L2, CREB3L3, CREB3L1, CREB5) activates (+) CREB3 CRTC2 CREBBP
CREB3 CRTC2 CREBBP (any of CREB3, CREB1, ATF2, CREB3L4, ATF4, CREB3L2, CREB3L3, CREB3L1, CREB5, CRTC2, CREBBP, EP300) activates (+) PPARGC1A; PCK1; G6PC; CPT1C
PPARGC1A activates (+) FOXO1 PPARGC1A; PPARGC1A PPARA
PPARGC1A PPARA activates (+) PCK1; G6PC; CPT1C
FOXO1 PPARGC1A activates (+) PCK1; G6PC; CPT1C
CPT1C (any of CPT1C, CPT1A, CPT1B) activates (+) Fatty acid metabolism
G6PC (any of G6PC1, G6PC2, G6PC3) activates (+) Gluconeogenesis
PCK1 (any of PCK1, PCK2) activates (+) Gluconeogenesis
malonyl-CoA inhibits (-) CPT1C

Genes (86): ACACA, ACACB, ADCY2, AKT1, AKT2, AKT3, ATF2, ATF4, CALM1, CALM2, CALM3, CALML3, CALML5, CALML6, CAMK2A, CAMK2B, CAMK2D, CAMK2G, CPT1A, CPT1B, CPT1C, CREB1, CREB3, CREB3L1, CREB3L2, CREB3L3, CREB3L4, CREB5, CREBBP, CRTC2, EP300, FBP1, FOXO1, G6PC1, G6PC2, G6PC3, GCG, GCGR, GNAQ, GNAS, GYS1, GYS2, ITPR1, ITPR2, ITPR3, PCK1, PCK2, PDE3B, PFKFB1, PFKL, PHKA1, PHKA2, PHKB, PHKG1, PHKG2, PKM, PLCB1, PLCB2, PLCB3, PLCB4, PPARA, PPARGC1A, PPP3CA, PPP3CB, PPP3CC, PPP3R1, PPP3R2, PPP4C, PPP4R3A, PPP4R3B, PRKAA1, PRKAA2, PRKAB1, PRKAB2, PRKACA, PRKACB, PRKACG, PRKAG1, PRKAG2, PRKAG3, PRMT1, PYGB, PYGL, PYGM, SIK1, SIK2